Reaction: a flavone (MNXM727066) + an oxidized flavin (MNXM729100) + 2 H2O (WATER) = a reduced flavin (MNXM728238) + a flavanone (MNXM730000) + O2 (MNXM735438)
Not balanced or not checked.
Compounds:
- a flavone (MNXM727066; metacycM:Flavones), C15O2*10, charge 0, SMILES [*]C1=C([*])C([*])=C(C2=C([*])C(=O)C3=C([*])C([*])=C([*])C([*])=C3O2)C([*])=C1[*]
- an oxidized flavin (MNXM729100; chebi:60531), C12H8N4O2*, charge -1, SMILES [*]N1C2=CC(C)=C(C)C=C2N=C2C(=O)[N-]C(=O)N=C21
- H2O (WATER; mnx:WATER), H2O, charge 0, SMILES [H]O[H]
- a reduced flavin (MNXM728238; chebi:62787), C12H11N4O2*, charge 0, SMILES [*]N1C2=CC(C)=C(C)C=C2NC2=C1NC(=O)NC2=O
- a flavanone (MNXM730000; metacycM:FLAVANONES), C15H2O2*10, charge 0, SMILES [*]C1=C([*])C([*])=C(C2OC3=C([*])C([*])=C([*])C([*])=C3C(=O)C2[*])C([*])=C1[*]
- O2 (MNXM735438; chebi:15379), O2, charge 0, SMILES O=O

The same reaction in each source database:
- MetaCyc: a flavanone + a reduced [NADPH-hemoprotein reductase] + dioxygen => a flavone + an oxidized [NADPH-hemoprotein reductase] + 2 H2O

Names: flavone synthase II
EC numbers: 1.14.19.76 (flavone synthase II)
Source identifiers: MetaCyc RXN-19646
MetaNetX MNXR164399
